Organism: Blochmanniella floridana

Sub-pathway: malonyl-CoA from acetyl-CoA
Step 1 of 1: Acetyl-coenzyme A carboxylase carboxyl transferase subunit alpha, gene accA (Bfl287), UniProt Q7VRD0, EC 2.1.3.15
  N(6)-carboxybiotinyl-L-lysyl-[protein] + acetyl-CoA = N(6)-biotinyl-L-lysyl-[protein] + malonyl-CoA [RHEA:54728]
  Location: Cytoplasm
  Function: Component of the acetyl coenzyme A carboxylase (ACC) complex. First, biotin carboxylase catalyzes the carboxylation of biotin on its carrier protein (BCCP) and then the CO(2) group is transferred by the carboxyltransferase to acetyl-CoA to form malonyl-CoA.
  Evidence for the pathway: by sequence model
Step 1 of 1: Acetyl-coenzyme A carboxylase carboxyl transferase subunit beta, gene accD (Bfl495), UniProt Q7VRV0, EC 2.1.3.15
  N(6)-carboxybiotinyl-L-lysyl-[protein] + acetyl-CoA = N(6)-biotinyl-L-lysyl-[protein] + malonyl-CoA [RHEA:54728]
  Cofactors: Zn(2+)
  Location: Cytoplasm
  Evidence for the pathway: by sequence model

Pathway: malonyl-CoA biosynthesis (lipid metabolism) in Blochmanniella floridana.
